Relations of Homo sapiens DMWD in Comparative Toxicogenomics Database, through Pathway Commons

DMWD is affected by 4-\{[(5,5,8,8-tetramethyl-5,6,7,8-tetrahydronaphthalen-2-yl)carbonyl]amino\}benzoic acid [PMID 16982809]; Arsenic [PMID 32525701]; Delta(9)-tetrahydrocannabinol [PMID 29691375]; FR900359 [PMID 37730182]; N(alpha)-methyl-L-tryptophan [PMID 31054353]; Rosiglitazone [PMID 16982809]; Selenium [PMID 19244175]; all-trans-retinoic acid [PMID 33167477]; aristolochic acid A [PMID 33212167]; benzo[a]pyrene [PMID 27901495]; caffeine [PMID 35688186]; coumarin [PMID 35688186]; cyclosporin A [PMID 22147139]; dicrotophos [PMID 28302478]; disodium selenite [PMID 18175754]; irinotecan [PMID 15956246]; urethane [PMID 28818685]; valproic acid [PMID 29154799].